# MARCHF11 (membrane associated ring-CH-type finger 11)

Organism: Homo sapiens
Source: UbiBrowser, known E3 ligase substrates

E3 family: RING

Substrates (1):
- CD4 (CD4 molecule): MARCH-XI possesses an E3 ubiquitin ligase activity that targets CD4 for ubiquitination; PMID 17604280
